2-(1H-indol-3-yl)-3-pentylamino-maleimide
Mus musculus, Comparative Toxicogenomics Database, MeSH C503757

Effects on cell and tissue processes:
- 2-(1H-indol-3-yl)-3-pentylamino-maleimide inhibits the reaction [Hydrogen Peroxide results in increased positive regulation of cell death], in Microglia, Cells, Cultured (PMID 28322340)
- 2-(1H-indol-3-yl)-3-pentylamino-maleimide inhibits the reaction [Zinc results in increased positive regulation of cell death], in Microglia, Cells, Cultured (PMID 28322340)
